Organism: Yersinia pseudotuberculosis serotype I (strain IP32953)

Sub-pathway: ppGpp from GTP
Step 2 of 2: Guanosine-5'-triphosphate,3'-diphosphate pyrophosphatase, gene gppA (YPTB0164), UniProt Q66G20, EC 3.6.1.40
  guanosine 3'-diphosphate 5'-triphosphate + H2O = guanosine 3',5'-bis(diphosphate) + phosphate + H(+) [RHEA:13073]
  Evidence for the pathway: by sequence model

Pathway: ppGpp biosynthesis (purine metabolism) in Yersinia pseudotuberculosis serotype I (strain IP32953).
